DFA III (cpd26851) in ModelSEED biochemistry

formula C12H20O10, charge 0, mass 294.0; SMILES OC[C@H]1O[C@@]2(CO[C@]3(CO)O[C@H](CO)[C@@H](O)[C@@H]3O2)[C@@H](O)[C@@H]1O; InChIKey KSRQDWNGXKYIDO-TWOHWVPZSA-N

Synonyms: alpha-D-fructofuranose beta-D-fructofuranose 1,2':2,3'-dianhydride; alpha-D-fructofuranose-beta-D-fructofuranose 2',1:2,3'-dianhydride; bis-beta-D-fructofuranose 1,2':2,3'-dianhydride; difructose anhydride III

MetaCyc DFA-III

Formed in:
- (nothing) => DFA III (rxn18947, EC 4.2.2.18)
- Inulobiose => H2O + DFA III (rxn60646)